Reaction catalysed:
- p-cumate + NADH + O2 + H(+) = (2R,3S)-2,3-dihydroxy-2,3-dihydro-p-cumate + NAD(+)
Rhea reactions: p-cumate + NADH + O2 + H(+) = (2R,3S)-2,3-dihydroxy-2,3-dihydro-p-cumate + NAD(+) (RHEA:42344)
Cofactors recorded on its proteins: [2Fe-2S] cluster (1), Fe(2+) (1)
Pathways recorded on its proteins:
- Aromatic compound metabolism; p-cumate degradation; acetaldehyde and pyruvate from p-cumate (1)

Swiss-Prot proteins (1 in 1 organisms):
- Pseudomonas putida (Arthrobacter siderocapsulatus): cmtAb (Q51974)

This is EC 1.14.12.25, p-cumate 2,3-dioxygenase.
Class: Oxidoreductases (EC 1.-.-.-) > Acting on paired donors, with incorporation or reduction of molecular oxygen. The oxygen incorporated need not be derived from O2 (EC 1.14.-.-) > With NADH or NADPH as one donor, and incorporation of two atoms of oxygen into one donor (EC 1.14.12.-)
Comments:
- The enzyme, characterized from several Pseudomonas strains, is involved in the degradation of p-cymene and p-cumate.
- It comprises four components: a ferredoxin, a ferredoxin reductase, and two subunits of a catalytic component.
- The enzyme can also act on indole, transforming it to the water-insoluble blue dye indigo.
